# HIPK4
Organism: Homo sapiens
Modification: phosphorylation
Protein name: Homeodomain-interacting protein kinase 4

Substrates and sites (the sources may list a subunit or partner of the modifying enzyme):
- TP53: Ser9 [Sparser, dbPTM; PMID 18022393, 20508833]